A KEGG ortholog group

## Reactions catalysed
* Protein lysine + S-Adenosyl-L-methionine <=> Protein N6-methyl-L-lysine + S-Adenosyl-L-homocysteine (R03875)
* S-Adenosyl-L-methionine + Protein N6-methyl-L-lysine <=> S-Adenosyl-L-homocysteine + Protein N6,N6-dimethyl-L-lysine (R04866)
* S-Adenosyl-L-methionine + Protein N6,N6-dimethyl-L-lysine <=> S-Adenosyl-L-homocysteine + Protein N6,N6,N6-trimethyl-L-lysine (R04867)

## Pathways
* Lysine degradation (map00310)
* Metabolic pathways (map01100)
* Cushing syndrome (map04934)

## Diseases
* Kabuki syndrome (H00570)
* Follicular lymphoma (H01613)
* Diffuse large B-cell lymphoma, not otherwise specified (H02434)

## Functional classification
* KEGG Orthology (KO) > Brite Hierarchies > Protein families: genetic information processing > Chromosome and associated proteins
* Enzymes > 2. Transferases > 2.1  Transferring one-carbon groups > 2.1.1  Methyltransferases > 2.1.1.354  [histone H3]-lysine4 N-trimethyltransferase
* Chromosome and associated proteins > Eukaryotic type > Histone modification proteins > HMTs (histone methyltransferases) > HKMTs (histone lysine methyltransferases)
* Chromosome and associated proteins > Eukaryotic type > Histone modification proteins > HMT complexes > MLL-HCF complex

This ortholog is [histone H3]-lysine4 N-trimethyltransferase MLL2.
KEGG ortholog K09187
Symbol: MLL2, ALR
EC: 2.1.1.354

## Genes in model organisms
* Homo sapiens (human): KMT2D
* Mus musculus (house mouse): Kmt2d
* Rattus norvegicus (rat): Kmt2d
* Danio rerio (zebrafish): kmt2d

## Cross-references
* GO: 0042800

## References
* Andreu-Vieyra CV et al. MLL2 is required in oocytes for bulk histone 3 lysine 4 trimethylation and transcriptional silencing. PLoS Biol 8:e1000453 (2010) doi:10.1371/journal.pbio.1000453
* Ansari KI and Mandal SS. Mixed lineage leukemia: roles in gene expression, hormone signaling and mRNA processing. FEBS J 277:1790-804 (2010) doi:10.1111/j.1742-4658.2010.07606.x
* Prasad R et al. Structure and expression pattern of human ALR, a novel gene with strong homology to ALL-1 involved in acute leukemia and to Drosophila trithorax. Oncogene 15:549-60 (1997) PMID:9247308
